MNXR117794: dimethylamine,NADPH:oxygen oxidoreductase (formaldehyde-forming)

Reaction: formaldehyde + methylamine + NADP(+) + H2O = H(+) + O2 + NADPH + dimethylamine
Mass and charge balanced.
Compounds:
- formaldehyde (MNXM1364673; chebi:16842), CH2O, charge 0, SMILES [H]C([H])=O
- methylamine (MNXM255; chebi:59338), CH6N, charge 1, SMILES [H]C([H])([H])[N+]([H])([H])[H]
- NADP(+) (MNXM5; chebi:58349), C21H25N7O17P3, charge -3, SMILES NC(=O)C1=CC=C[N+]([C@@H]2O[C@H](COP(=O)([O-])OP(=O)([O-])OC[C@H]3O[C@@H](N4C=NC5=C4N=CN=C5N)[C@H](OP(=O)([O-])[O-])[C@@H]3O)[C@@H](O)[C@H]2O)=C1
- H2O (WATER; mnx:WATER), H2O, charge 0, SMILES [H]O[H]
- H(+) (MNXM1; mnx:PROTON), H, charge 1, SMILES [H+]
- O2 (MNXM735438; chebi:15379), O2, charge 0, SMILES O=O
- NADPH (MNXM738702; chebi:57783), C21H26N7O17P3, charge -4, SMILES NC(=O)C1=CN([C@@H]2O[C@H](COP(=O)([O-])OP(=O)([O-])OC[C@H]3O[C@@H](N4C=NC5=C4N=CN=C5N)[C@H](OP(=O)([O-])[O-])[C@@H]3O)[C@@H](O)[C@H]2O)C=CC1
- dimethylamine (MNXM796; chebi:58040), C2H8N, charge 1, SMILES C[NH2+]C
EC numbers: 1.14.13.-; 1.14.13.238 (dimethylamine monooxygenase)

The same reaction in each source database:
- KEGG R11805 (dimethylamine,NADPH:oxygen oxidoreductase (formaldehyde-forming)): Dimethylamine + NADPH + H+ + Oxygen <=> Methylamine + Formaldehyde + NADP+ + H2O
- MetaCyc RXN-12901: dimethylamine + dioxygen + NADPH + H+ => methylamine + formaldehyde + H2O + NADP+
- Rhea 54828: dimethylamine + NADPH + O2 + H(+) = methylamine + formaldehyde + NADP(+) + H2O
- ModelSEED rxn23235 (dimethylamine monooxygenase (formaldehyde-forming); RXN-12901.c): NADPH + O2 + H+ + (CH3)2NH = H2O + NADP + Formaldehyde + Methanamine
